PEX11 (SGD:S000005507)
GO-CAM causal activity model. Organism: Saccharomyces cerevisiae S288C.

Annotated activities:
- PEX11 acts in peroxisome fission [PMID 7860627]
- PEX11 acts in medium-chain fatty acid transport [PMID 10931862]
- PEX11 has no recorded molecular function [GO_REF:0000015]
Other statements:
- PEX11 (located in endoplasmic reticulum) [PMID 20028986]
- PEX11 (located in peroxisomal membrane) [PMID 7721939]
- PEX11 (part of peroxisomal importomer complex) [PMID 22375831]